Organism: Mus musculus

Receptors in cell-cell communication lists:
1. Ldlr (Low-density lipoprotein receptor): listed by Baccin 2020, Cain 2020, CellTalkDB, ConnectomeDB2025, LIANA mouse consensus, NicheNet v1, OmniPath ligrecextra, Skelly 2018; inferred from the human pair; stimulation; secreted ligand; curators' verdict: correct; PMID 20049331, 27922847, 12036962, 12036960, 20030366, 11327878, 24447298, 31677479, 15840700
2. Lrp5 (Low-density lipoprotein receptor-related protein 5): listed by Baccin 2020, Cain 2020, CellTalkDB, ConnectomeDB2025, LIANA mouse consensus, NicheNet v1, OmniPath ligrecextra, Skelly 2018; inferred from the human pair; stimulation; secreted ligand; curators' verdict: correct; PMID 12509421, 9832610
3. Lrp8 (Low-density lipoprotein receptor-related protein 8): listed by Baccin 2020, Cain 2020, CellTalkDB, ConnectomeDB2025, LIANA mouse consensus, NicheNet v1, OmniPath ligrecextra, Skelly 2018; stimulation; secreted ligand; curators' verdict: correct; PMID 25358504, 30304853, 12167620, 12950167, 16504486, 8626535
4. Scarb1 (Scavenger receptor class B member 1): listed by Baccin 2020, Cain 2020, CellTalkDB, ConnectomeDB2025, LIANA mouse consensus, NicheNet v1, OmniPath ligrecextra, Skelly 2018; inferred from the human pair; predicted; secreted ligand; curators' verdict: correct; PMID 30419936, 12138091
5. Sorl1 (Sortilin-related receptor): listed by Baccin 2020, Cain 2020, CellTalkDB, ConnectomeDB2025, LIANA mouse consensus, NicheNet v1, OmniPath ligrecextra, Skelly 2018; inferred from the human pair; stimulation; secreted ligand; curators' verdict: correct; PMID 16930450, 11294867, 11557679, 17326667
6. Vldlr (Very low-density lipoprotein receptor): listed by Baccin 2020, Cain 2020, CellTalkDB, ConnectomeDB2025, LIANA mouse consensus, NicheNet v1, OmniPath ligrecextra, Skelly 2018; stimulation; secreted ligand; curators' verdict: correct; PMID 12870663, 11421580, 12167620, 16504486, 11278667, 19116273
7. Lrp1 (Prolow-density lipoprotein receptor-related protein 1): listed by Baccin 2020, Cain 2020, CellTalkDB, ConnectomeDB2025, LIANA mouse consensus, NicheNet v1, Skelly 2018; predicted; secreted ligand; curators' verdict: correct; PMID 22393530, 30741718, 22674573, 22622580, 2779654, 31677479, 11421580
8. Lrp2 (Low-density lipoprotein receptor-related protein 2): listed by Baccin 2020, Cain 2020, CellTalkDB, ConnectomeDB2025, LIANA mouse consensus, NicheNet v1, Skelly 2018; predicted; ecm ligand; curators' verdict: not expressed; PMID 11421580
9. Chrna4 (Neuronal acetylcholine receptor subunit alpha-4): listed by Cain 2020, LIANA mouse consensus, OmniPath ligrecextra, Skelly 2018; PMID 32196115
10. Abca1 (Phospholipid-transporting ATPase ABCA1): listed by CellTalkDB, ConnectomeDB2025, LIANA mouse consensus; inferred from the human pair; PMID 27922847, 14754908, 24814386
11. Lsr (Lipolysis-stimulated lipoprotein receptor): listed by ConnectomeDB2025, LIANA mouse consensus, OmniPath ligrecextra; inferred from the human pair; PMID 29178324, 7509190, 7615497
12. Trem2 (Triggering receptor expressed on myeloid cells 2): listed by CellTalkDB, ConnectomeDB2025, LIANA mouse consensus; inferred from the human pair; PMID 30587772, 26374899, 27477018
13. Lrp4 (Low-density lipoprotein receptor-related protein 4): listed by ConnectomeDB2025, LIANA mouse consensus; inferred from the human pair; PMID 17889837
14. Lrp6 (Low-density lipoprotein receptor-related protein 6): listed by CellTalkDB, LIANA mouse consensus; PMID 22461740
15. Sdc1 (Syndecan-1): listed by CellTalkDB, NicheNet v1; predicted; PMID 23576506
16. Sdc2 (Syndecan-2): listed by LIANA mouse consensus, NicheNet v1; predicted
17. Sdc4 (Syndecan-4): listed by CellTalkDB, NicheNet v1; predicted; PMID 24751902
18. A0A0R4J0I9: listed by OmniPath ligrecextra; PMID 11421580, 2779654, 22622580, 20030366, 19026743, 15182176, 31677479
19. Gpc1 (Glypican-1): listed by NicheNet v1; predicted
20. Sdc3 (Syndecan-3): listed by NicheNet v1; predicted
21. Trem2+Tyrobp: listed by CellChatDB v2; [this ligand] signalling; cell-cell contact; PMID 27477015
22. Tyro3 (Tyrosine-protein kinase receptor TYRO3): listed by NicheNet v1; predicted
23. Vcam1 (Vascular cell adhesion protein 1): listed by NicheNet v1; predicted

Ligand: Apoe
Protein name: Apolipoprotein E